MNXR201212: reaction in the MetaNetX namespace

Reaction: kynurenate + L-cysteine + H2O = 2-oxo-3-sulfanylpropanoate + L-kynurenine
Mass and charge balanced.

The same reaction in each source database:
- Rhea 69104: 2-oxo-3-sulfanylpropanoate + L-kynurenine = kynurenate + L-cysteine + H2O
